MNXR168087: reaction in the MetaNetX namespace

Reaction: 3-oxooctadecanoyl-[ACP] + NADPH = (3R)-hydroxyoctadecanoyl-[ACP] + NADP(+)
Not balanced or not checked.
Compounds:
- 3-oxooctadecanoyl-[ACP] (MNXM1091263; rheaG:9653)
- NADPH (MNXM738702; chebi:57783), C21H26N7O17P3, charge -4, SMILES NC(=O)C1=CN([C@@H]2O[C@H](COP(=O)([O-])OP(=O)([O-])OC[C@H]3O[C@@H](N4C=NC5=C4N=CN=C5N)[C@H](OP(=O)([O-])[O-])[C@@H]3O)[C@@H](O)[C@H]2O)C=CC1
- (3R)-hydroxyoctadecanoyl-[ACP] (MNXM1091264; rheaG:9654)
- NADP(+) (MNXM5; chebi:58349), C21H25N7O17P3, charge -3, SMILES NC(=O)C1=CC=C[N+]([C@@H]2O[C@H](COP(=O)([O-])OP(=O)([O-])OC[C@H]3O[C@@H](N4C=NC5=C4N=CN=C5N)[C@H](OP(=O)([O-])[O-])[C@@H]3O)[C@@H](O)[C@H]2O)=C1

The same reaction in each source database:
- Rhea 41920: 3-oxooctadecanoyl-[ACP] + NADPH + H(+) = (3R)-hydroxyoctadecanoyl-[ACP] + NADP(+)
